# GPR65, G protein-coupled receptor 65 (Homo sapiens)

Lipid-related gene in the LIPID MAPS Proteome Database (LMP003804). Gene ID 8477. UniProt Q8IYL9.

Synonyms: TDAG8; hTDAG8
Map Location: 14q31-q32.1
Similarity: Belongs to the G-protein coupled receptor 1 family.
Reactome pathways: Class A/1 (Rhodopsin-like receptors); GPCR downstream signaling; GPCR ligand binding
GO function: G-protein coupled receptor activity (IEA)
GO component: integral component of membrane (IEA)
Domains: G protein-coupled receptor, rhodopsin-like; GPCR, rhodopsin-like, 7TM; Psychosine receptor